Organism: Pseudomonas aeruginosa PAO1
Location: Cytoplasmic
General function: metabolic process
Specific function: catalytic activity

Gene Ontology:
Function: catalytic activity
Process: metabolic process

Protein: hypothetical protein (PA3846)